NFkB_sub_II (NFkB subunit II)
Signalling relations curated in SPIKE. Organism: Homo sapiens.

- Family with members: RELA, RELB, REL
- Downstream: NFkB_sub_II activates (+) IL12B by transcription regulation. Imported rom Kegg by Jeckie Assa [Ma 2004, PMID 14688340]